Gene list: LARUE_DEX_DVL4-MOCK-TREATMENT_UP
Species: Arabidopsis thaliana
Database: PlantGSEA
Description: Up-regulated genes (5-fold expression) that were responsive to dex-induced DVL4 expression relative to mock treatment and also responded with a significant difference in expression from that of the dex-treated control plants (Table S1 PubmedID:19529817)
Collection: Literature

Genes (38):
AT2G47010, AT1G63300, PEI1, AT4G14695, IAA29, RNS1, AT4G30940, ABCB14, AT5G59080, AT5G23830, AT1G14220, SAUR36, SAG29, AT1G75990, AT5G23130, CPC, UGT74E2, JAZ10, EXT3, EEL, TPPJ, EARLI1, LBO1, AT1G60740, cwINV6,
AT1G48100, BOR5, TRM13, XTH19, AT5G07820, LYK2, AT3G58060, NAC1, AT5G47130, AT1G49830, AT2G46640, SR1, AT3G62590
